Data on one enzyme class from the literature (BRENDA) (part 1 of 2)
Reaction: Similar to that of papain
Natural substrates and products in Ficus carica: casein + H2O -> ? [Devaraj 2008]
Substrates and products in Ficus carica: casein + H2O -> ? (hydrolysis ratio is 13% at 48 h) [Sugiura 1974]; benzyloxycarbonyl-Ala-methyl ester + Ala -> benzyloxycarbonyl-Ala-Ala + ? [Monter 1991]; benzyloxycarbonyl-Ala-methyl ester + Ala -> benzyloxycarbonyl-Ala-D-Gln + ? [Monter 1991]; benzyloxycarbonyl-Ala-methyl ester + Cys(acetamidomethyl) -> benzyloxycarbonyl-Ala-Cys(acetamidomethyl) + ? [Monter 1991]; benzyloxycarbonyl-D-Ala-methyl ester + Ala -> benzyloxycarbonyl-Ala-D-Ala + ? [Monter 1991]; benzyloxycarbonyl-Gln-methyl ester + Ala -> benzyloxycarbonyl-Ala-Gln + ? [Monter 1991]; benzyloxycarbonyl-Gly-methyl ester + Ala -> benzyloxycarbonyl-Gly-Ala + ? [Monter 1991]; benzyloxycarbonyl-Gly-methyl ester + Cys(acetamidomethyl) -> benzyloxycarbonyl-Gly-Cys(acetamidomethyl) + ? [Monter 1991]; benzyloxycarbonyl-Gly-methyl ester + Gln -> benzyloxycarbonyl-Gly-Gln + ? [Monter 1991]; benzoyl-Arg-ethyl ester + Ala-Ala-OH -> ? [Hänsler 1995]; benzoyl-Arg-ethyl ester + Ala-Asp-OH -> ? [Hänsler 1995]; benzoyl-Arg-ethyl ester + Ala-Leu-OH -> ? (weak activity) [Hänsler 1995]; benzoyl-Arg-ethyl ester + Ala-NH2 -> ? [Hänsler 1995]; benzoyl-Arg-ethyl ester + Ala-Pro-OH -> ? [Hänsler 1995]; benzoyl-Arg-ethyl ester + Arg-NH2 -> ? [Hänsler 1995]; benzoyl-Arg-ethyl ester + Asp-NH2 -> ? (weak activity) [Hänsler 1995]; benzoyl-Arg-ethyl ester + Gly-NH2 -> ? [Hänsler 1995]; benzoyl-Arg-ethyl ester + Leu-NH2 -> ? [Hänsler 1995]; benzoyl-D,L-arginine-p-nitroanilide + H2O -> 4-nitroaniline + ? [Devaraj 2008]; Nalpha-benzoyl-DL-arginine-4-nitroanilide + H2O -> Nalpha-benzoyl-DL-arginine + 4-nitroaniline [Azarkan 2011, Devaraj 2011, Milosevic 2019]; tert-butyloxycarbonyl-L-Ala-L-Ala-Gly-4-nitroanilide + H2O -> tert-butyloxycarbonyl-L-Ala-L-Ala-Gly + 4-nitroaniline [Azarkan 2011]; Nalpha-DL-arginine 4-nitroanilide + H2O -> Nalpha-L-arginine + 4-nitroaniline [Haesaerts 2015]; 1-methylpiperidin-4-one + 4-nitrobenzaldehyde -> ? (reaction condition: 30°C, MeCN (0.85 mL) and deionized water (0.15 mL). Yield: 44%, 19:81 anti/syn ratio, enantioselectivity: 5%/1% (anti/syn)) [Fu 2013]; cyclohexanone + 3-nitrobenzaldehyde -> ? (reaction condition: 30°C, MeCN (0.85 mL) and deionized water (0.15 mL). Yield: 39%, 86:14 anti/syn ratio, enantioselectivity: 81%/14% (anti/syn)) [Fu 2013]; cyclohexanone + 4-cyanobenzaldehyde -> ? (reaction condition: 30°C, MeCN (0.85 mL) and deionized water (0.15 mL). Yield: 21%, 79:21 anti/syn ratio, enantioselectivity: 77%/5% (anti/syn)) [Fu 2013]; oxan-2-one + 4-bromobenzaldehyde -> ? (reaction condition: 30°C, MeCN (0.85 mL) and deionized water (0.15 mL). Yield: 29%, 77:23 anti/syn ratio, enantioselectivity: 71%/27% (anti/syn)) [Fu 2013]
Substrates and products in Ficus carica: oxan-2-one + 4-nitrobenzaldehyde -> ? (reaction condition: 30°C, MeCN (0.85 mL) and deionized water (0.15 mL). Yield: 21%, 42:58 anti/syn ratio, enantioselectivity: 60%/24% (anti/syn)) [Fu 2013]; oxan-3-one + 4-nitrobenzaldehyde -> ? (reaction condition: 30°C, MeCN (0.85 mL) and deionized water (0.15 mL). Yield: 28%, 54:46 anti/syn ratio, enantioselectivity: 57%/28% (anti/syn)) [Fu 2013]; oxan-4-one + 4-nitrobenzaldehyde -> ? (reaction condition: 30°C, MeCN (0.85 mL) and deionized water (0.15 mL). Yield: 31%, 53:47 anti/syn ratio, enantioselectivity: 25%/17% (anti/syn)) [Fu 2013]; tert-butyl 4-oxopiperidine-1-carboxylate + 3-bromobenzaldehyde -> ? (reaction condition: 30°C, MeCN (0.85 mL) and deionized water (0.15 mL). Yield: 25%, 47:53 anti/syn ratio, enantioselectivity: 51%/45% (anti/syn)) [Fu 2013]; tert-butyl 4-oxopiperidine-1-carboxylate + 3-nitrobenzaldehyde -> ? (reaction condition: 30°C, MeCN (0.85 mL) and deionized water (0.15 mL). Yield: 29%, 51:49 anti/syn ratio, enantioselectivity: 59%/45% (anti/syn)) [Fu 2013]; tert-butyl 4-oxopiperidine-1-carboxylate + 4-bromobenzaldehyde -> ? (reaction condition: 30°C, MeCN (0.85 mL) and deionized water (0.15 mL). Yield: 35%, 75:25 anti/syn ratio, enantioselectivity: 67%/36% (anti/syn)) [Fu 2013]; tert-butyl 4-oxopiperidine-1-carboxylate + 4-nitrobenzaldehyde -> tert-butyl 3-[hydroxy(4-nitrophenyl)methyl]-4-oxopiperidine-1-carboxylate (reaction condition: 30°C, MeCN (0.85 mL) and deionized water (0.15 mL). Yield: 36%, 41:59 anti/syn ratio, enantioselectivity: 60%/14% (anti/syn)) [Fu 2013]; tert-butyl 4-oxopiperidine-1-carboxylate + 4-nitrobenzaldehyde -> tert-butyl 3-[hydroxy(4-nitrophenyl)methyl]-4-oxopiperidine-1-carboxylate (the catalytic activity and stereoselectivity of ficin are significantly influenced by reaction media. Best yield of 34% with a poor enantioselectivity of 29% in THF. Best enantioselectivity of 57% with a yield of 28% in MeCN. In tested polar solvents including i-PrOH, DMSO, and DMF, ficin shows lower activityand enantioselectivity) [Fu 2013]; tert-butyl 4-oxopiperidine-1-carboxylate + 4-nitrobenzaldehyde -> tert-butyl 3-[hydroxy(4-nitrophenyl)methyl]-4-oxopiperidine-1-carboxylate (water content is important for enantioselectivity and enzymatic activity. When water content is at 0.15 (H2O/(H2O+MeCN): 0.15,v/v) the reaction give the best enantioselectivity of 59% with 32% yield) [Fu 2013]; thian-4-one + 3-nitrobenzaldehyde -> ? (reaction condition: 30°C, MeCN (0.85 mL) and deionized water (0.15 mL). Yield: 26%, 86:14 anti/syn ratio, enantioselectivity: 77%/1% (anti/syn)) [Fu 2013]
Substrates and products in Ficus carica: thian-4-one + 4-cyanobenzaldehyde -> ? (reaction condition: 30°C, MeCN (0.85 mL) and deionized water (0.15 mL). Yield: 23%, 84:16 anti/syn ratio, enantioselectivity: 76%/53% (anti/syn)) [Fu 2013]; thiolan-3-one + 4-nitrobenzaldehyde -> ? (reaction condition: 30°C, MeCN (0.85 mL) and deionized water (0.15 mL). Yield: 31%, 40:60 anti/syn ratio, enantioselectivity: 45%/23% (anti/syn)) [Fu 2013]; casein + H2O -> ? [Raskovic 2015, Zare 2013, Gagaoua 2014, Milosevic 2019]; benzyloxycarbonyl-Arg-Arg-7-amido-4-methylcoumarin + H2O -> benzyloxycarbonyl-Arg-Arg + 7-amino-4-methylcoumarin [Baeyens-Volant 2015]; benzyloxycarbonyl-Phe-Arg-7-amido-4-methylcoumarin + H2O -> benzyloxycarbonyl-Phe-Arg + 7-amino-4-methylcoumarin [Baeyens-Volant 2015]; Boc-Ala-Ala-Gly-4-nitroanilide + H2O -> Boc-Ala-Ala-Gly + 4-nitroaniline [Baeyens-Volant 2015]; Boc-Gln-Ala-Arg-7-amido-4-methylcoumarin + H2O -> Boc-Gln-Ala-Arg + 7-amino-4-methylcoumarin [Baeyens-Volant 2015]; Nalpha-benzoyl-DL-arginine 4-nitroanilide + H2O -> Nalpha-benzoyl-DL-arginine + 4-nitroaniline [Baeyens-Volant 2015]
Metals and ions in Ficus carica: ficin E is not affected by Mg2+, Ca2+ and Mn2+ at a concentration up to 10 mM [Baeyens-Volant 2015]
Activators (+) in Ficus carica: Cys (activates) [Sugiura 1974]; mercaptoethanol (activates) [Sugiura 1974]
Inhibitors (-) in Ficus carica: H2O2 [Sugiura 1974]; HgCl2 [Sugiura 1974, Liener 1970]; I2 [Sugiura 1974]; iodoacetic acid [Sugiura 1974, Liener 1970]; Na2S4O6 [Sugiura 1974]; PCMB [Sugiura 1974]; iodoacetamide (activity is completely inhibited, cysteine-group specific inhibitor, confirms the participation of the cysteine residue at the active site of the enzyme) [Devaraj 2008]; p-chloromercuribenzoate (activity is completely inhibited by the cysteine-group specific inhibitor) [Devaraj 2008]; Sodium tetrathionate (activity is completely inhibited by the cysteine-group specific inhibitor) [Devaraj 2008]; E-64 (complete inhibition of all five ficin isoforms at 0.1 mM) [Azarkan 2011]; iodoacetamide (complete inhibition of all five ficin isoforms at 5 mM) [Azarkan 2011]; methylmethanethiol sulfonate (complete inhibition of all five ficin isoforms at 3 mM) [Azarkan 2011]; all five ficin isoforms are not inhibited by pepstatin A, Pafabloc SC, and EDTA [Azarkan 2011]; Nalpha-tosyl-L-lysine chloromethyl ketone (complete inhibition of all five ficin isoforms at 0.1 mM) [Azarkan 2011]; Nalpha-tosyl-L-phenylalanine chloromethylketone (complete inhibition of all five ficin isoforms at 0.1 mM) [Azarkan 2011]; iodoacetamide [Zare 2013]; potassium tetrathionate [Zare 2013]; E-64 (0.01 mM, complete inhibition) [Baeyens-Volant 2015]; HgCl2 (1 mM, complete inhibition) [Baeyens-Volant 2015]; iodoacetamide (3 mM, complete inhibition) [Baeyens-Volant 2015]; ficin E is not affected by Mg2+, Ca2+ and Mn2+ at a concentration up to 10 mM. It is unaffected by synthetic (Pefabloc SC, benzamidine) and by natural proteinaceous (aprotinin) serine proteases inhibitors, by aspartic proteases inhibitors (pepstatin A) and by metallo-proteases inhibitors (EDTA, EGTA) [Baeyens-Volant 2015]; o-phenanthroline [Baeyens-Volant 2015]; TLCK (0.1 mM, complete inhibition) [Baeyens-Volant 2015]; TPCK (0.1 mM, complete inhibition) [Baeyens-Volant 2015]; Zn2+ (1 mM, complete inhibition) [Baeyens-Volant 2015]
Specific activity in Ficus carica: 6824 µmol/min/mg (purifed enzyme against casein) [Devaraj 2008]; 0.044 µmol/min/mg (purified isoform ficin A, using Nalpha-benzoyl-DL-arginine-4-nitroanilide as substrate, in sodium citrate, borate and phosphate (100 mM each) at pH 6.8 and 37°C) [Azarkan 2011]; 0.046 µmol/min/mg (purified isoform ficin B, using tert-butyloxycarbonyl-L-Ala-L-Ala-Gly-4-nitroanilide as substrate, in sodium citrate, borate and phosphate (100 mM each) at pH 6.8 and 37°C) [Azarkan 2011]; 0.073 µmol/min/mg (purified isoform ficin C, using tert-butyloxycarbonyl-L-Ala-L-Ala-Gly-4-nitroanilide as substrate, in sodium citrate, borate and phosphate (100 mM each) at pH 6.8 and 37°C) [Azarkan 2011]; 0.11 µmol/min/mg (purified isoform ficin D2, using tert-butyloxycarbonyl-L-Ala-L-Ala-Gly-4-nitroanilide as substrate, in sodium citrate, borate and phosphate (100 mM each) at pH 6.8 and 37°C) [Azarkan 2011]; 0.117 µmol/min/mg (purified isoform ficin D1, using tert-butyloxycarbonyl-L-Ala-L-Ala-Gly-4-nitroanilide as substrate, in sodium citrate, borate and phosphate (100 mM each) at pH 6.8 and 37°C) [Azarkan 2011]; 0.127 µmol/min/mg (purified isoform ficin A, using tert-butyloxycarbonyl-L-Ala-L-Ala-Gly-4-nitroanilide as substrate, in sodium citrate, borate and phosphate (100 mM each) at pH 6.8 and 37°C) [Azarkan 2011]; 0.146 µmol/min/mg (purified isoform ficin D1, using Nalpha-benzoyl-DL-arginine-4-nitroanilide as substrate, in sodium citrate, borate and phosphate (100 mM each) at pH 6.8 and 37°C) [Azarkan 2011]; 0.154 µmol/min/mg (purified isoform ficin D2, using Nalpha-benzoyl-DL-arginine-4-nitroanilide as substrate, in sodium citrate, borate and phosphate (100 mM each) at pH 6.8 and 37°C) [Azarkan 2011]; 0.186 µmol/min/mg (purified isoform ficin C, using Nalpha-benzoyl-DL-arginine-4-nitroanilide as substrate, in sodium citrate, borate and phosphate (100 mM each) at pH 6.8 and 37°C) [Azarkan 2011]; 0.204 µmol/min/mg (purified isoform ficin B, using Nalpha-benzoyl-DL-arginine-4-nitroanilide as substrate, in sodium citrate, borate and phosphate (100 mM each) at pH 6.8 and 37°C) [Azarkan 2011]; ficin-specific activity towards casein is the highest at the beginning of fruit development [Raskovic 2015]
Source tissue in Ficus carica: latex [Sugiura 1974, Monter 1991, Hänsler 1995, Devaraj 2008, Devaraj 2009, Azarkan 2011, Devaraj 2011, Raskovic 2015, Zare 2013, Baeyens-Volant 2015]; commercial preparation [Devaraj 2008]; latex (mixture of ficin isoforms) [Milosevic 2019]
Post-translational modification in Ficus carica: side-chain modification (sugar content 4.8%, sugar is tightly bound to enzyme protein) [Sugiura 1974]; the enzyme contains three disulfide bonds [Devaraj 2008]
Subunits in Ficus carica: x * 26000, SDS-PAGE [Sugiura 1974]; monomer (enzyme is a single polypeptide chain protein) [Devaraj 2008]; monomer (1 * 23100) [Devaraj 2009]; x * around 24000, native enzyme, SDS-PAGE [Azarkan 2011]; x * 27000, SDS-PAGE [Baeyens-Volant 2015]
Molecular weight in Ficus carica: 26000 Da (x * 26000, SDS-PAGE) [Sugiura 1974]; 23100 Da (determined by matrix-assisted laser desorption ionization-time of flight mass spectrometry) [Devaraj 2008]; 23100 Da (1 * 23100) [Devaraj 2009]; 23850 Da (ESIQ-TOF mass spectroscopy) [Haesaerts 2015]; 24130 Da (ESIQ-TOF mass spectroscopy) [Haesaerts 2015]; 24280 Da (ESIQ-TOF mass spectroscopy) [Haesaerts 2015]; 24400 Da (ESIQ-TOF mass spectroscopy) [Haesaerts 2015]; 23400 Da (SDS-PAGE) [Gagaoua 2014]; 24294 Da (mass spectrometry) [Baeyens-Volant 2015]; 27000 Da (SDS-PAGE) [Baeyens-Volant 2015]
pH optimum in Ficus carica: 8 [Sugiura 1974, Monter 1991]; 7 (in 50 mM sodium phosphate) [Devaraj 2008]; 7 [Raskovic 2015]; 7.6 (assay at) [Zare 2013]; 6.5 [Gagaoua 2014]; 8 (assay at) [Milosevic 2019]; 6 [Baeyens-Volant 2015]
pH range in Ficus carica: 6-11 (pH 6.0: about 50% of maximal activity, pH 11.0: about 35% of maximal activity, hydrolysis of casein) [Sugiura 1974]; 5-9 (pH 5.0: about 50% of maximal activity, pH 9.0: about 55% of maximal activity) [Monter 1991]; 6.5-8.5 (maximum activity is observed between pH 6.5 and 8.5) [Devaraj 2008]; 5-7.5 (pH 5.0: about 40% of maximal activity, pH 7.5: about 50% of maximal activity) [Baeyens-Volant 2015]
Temperature optimum in Ficus carica: 60 °C [Sugiura 1974, Gagaoua 2014]; 25 °C (assay at) [Fu 2013]; 30 °C (best enantioselectivity of 60% at 30°C) [Fu 2013]; 37 °C (assay at) [Raskovic 2015, Zare 2013]; 50 °C [Baeyens-Volant 2015]
Temperature range in Ficus carica: 30-60 °C (30°C: about 40% of maximal activity, 60°C: about 80% of maximal activity) [Baeyens-Volant 2015]
pH stability in Ficus carica: active at neutral pH and looses its activity completely below pH 3.0 [Devaraj 2009]; 3-10 (the enzyme (mixture of ficin isoform) retains more than 80% of initial activity after 30 min incubation at pH 3.0-10.0) [Milosevic 2019]
Thermal stability in Ficus carica: 60 °C (30 min, stable below) [Sugiura 1974]; 67 °C (30 min, complete inactivation) [Sugiura 1974]; the apparent denaturation temperature of ficin in the presence of 10, 20, 30, and 40% sorbitol is 75, 77, 81 and 83°C [Devaraj 2008]; the apparent denaturation temperature of ficin in the presence of 10, 20, 30, and 40% sucrose is 74, 77, 80 and 82°C [Devaraj 2008]; the apparent denaturation temperature of ficin in the presence of 10, 20, 30, and 40% xylitol is 74, 76, 79 and 81°C [Devaraj 2008]; the apparent thermal denaturation temperature of ficin is significantly increased from the control value of 72°C in the presence of all co-solvents [Devaraj 2008]; 70 °C (ficin looses 37% of its activity at 70°C after 10 min of incubation, and in the presence of co-solvents, the activity is protected up to 91%, maximum protection is shown by trehalose and followed by sorbitol, sucrose, and xylitol) [Devaraj 2008]; 70 °C (ficin looses nearly 50% of its activity after 20 min of incubation) [Devaraj 2008]; 70 °C (in the presence of sorbitol, the enzyme retained 82% of its activity after 20 min of incubation) [Devaraj 2008]; 70 °C (in the presence of sucrose, the enzyme retained 80% of its activity after 20 min of incubation) [Devaraj 2008]; 70 °C (in the presence of trehalose, the enzyme retained 85% of its activity after 20 min and 53% after 60 min of incubation) [Devaraj 2008]; 70 °C (in the presence of xylitol, the enzyme retained 78% of its activity after 20 min of incubation) [Devaraj 2008]; 73 °C (apparent denaturation temperature of ficin) [Devaraj 2008]; 85 °C (the apparent denaturation temperature of ficin shifts in the presence of 40% trehalose) [Devaraj 2008]; 40-70 °C (stable for 1 h) [Gagaoua 2014]; 25 °C (pH 3.2, 30 min, 5% loss of activity) [Milosevic 2019]; 45 °C (pH 3.2: inactivation constant: 0.0068/min) [Milosevic 2019]; 46 °C (pH 3.2, Tm-value: 45.64°C) [Milosevic 2019]; 50 °C (pH 3.2: inactivation constant: 0.02/min) [Milosevic 2019]; 51 °C (pH 3.2, Tm-value: 51.34°C) [Milosevic 2019]; 55 °C (pH 3.2: inactivation constant: 0.08/min) [Milosevic 2019]; 60 °C (pH 3.2: inactivation constant: 0.234/min) [Milosevic 2019]
Stability in Ficus carica: the maximum stabilization effect is observed in terms of thermal stabilization by the co-solvent trehalose [Devaraj 2008]
Storage in Ficus carica: 4°C, pH 2.0-8.0, stable for 20 h [Sugiura 1974]; 37°C, 24 h, enzyme undergoes autolysis [Zare 2013]; 4°C, 20 days, enzyme undergoes autolysis [Zare 2013]; 4°C, pH 3.2, 530 h, about 35% loss of activity [Milosevic 2019]
Organic solvents in Ficus carica: guanidine-HCl (ficin loses its complete structure in presence of 4 M guanidine-HCl at pH 7.0, ficin loses 50% activity at around 1 M guanidine-HCl, and is complete inactivated at 3 M) [Devaraj 2011]; urea (the enzyme activity decreases significantly at low concentration of urea before unfolding of the enzyme molecule (about 50% residual activity at 2 M, about 20% residual activity at 4 M, no activity at 6 M)) [Devaraj 2011]; Ethanol (12% (v/v), 4°C, pH 3.2, 530 h, about 35% loss of activity) [Milosevic 2019]
Crystal structure in Ficus carica: diffracted to better than 2.10 A resolution [Haesaerts 2015]
Purification in Ficus carica: a major ficin from the commercial crude proteinase mixture preparation of Ficus carica is purified by using a SP-Sepharose cation-exchanger column on fast protein liquid chromatography [Devaraj 2008]; SP-Sepharose column chromatography [Azarkan 2011]; using ion-exchange chromatography [Haesaerts 2015]; using HPLC chromatography, ultrafiltration, ion-exchange chromatography and gel filtration [Zare 2013]; three-phase partitioning is applied for purification and recovery of ficin from Ficus carica latex. The enzyme is purified to 6.04fold with 167% recovery [Gagaoua 2014]; combination of cation-exchange chromatography on SP-Sepharose Fast Flow, Thiopropyl Sepharose 4B and FPLC-gel filtration chromatography [Baeyens-Volant 2015]
Application in Ficus carica: synthesis (kinetically controlled formation of peptide bonds by coupling the ester substrates benzyloxycarbonyl-Ala methyl ester and benzyloxycarbonyl-Gly methyl ester with L-Ala, D-Ala, L-Gln, D-Gln and L-Cys(acetamidomethyl) respectively) [Monter 1991]; industry (enzyme is used in the food, pharmaceutical, and detergent industries) [Devaraj 2008]; food industry (prolonged stability of ficin at low pH values in comparison to papain can be of importance for industrial processes that run in low pH conditions such as chill haze prevention during winemaking which prompted us to check long term stability of ficin and papain at low pH and in the presence of ethanol) [Milosevic 2019]
Substrates and products in Ficus sp.: acetyl-citrulline-p-nitroanilide + H2O -> acetyl-citrulline + 4-nitroaniline (30% of the activity with benzoyl-DL-Arg-p-nitroanilide) [Gray 1984]; benzoyl-citrulline-p-nitroanilide + H2O -> benzoyl-citrulline + 4-nitroaniline (81% of the activity with benzoyl-DL-Arg-p-nitroanilide) [Gray 1984]; benzoyl-DL-Arg-p-nitroanilide + H2O -> benzoyl-DL-Arg + 4-nitroaniline [Gray 1984, Minakata 1985, Hall 1974a]; benzyloxycarbonyl-citrulline-p-nitroanilide + H2O -> benzyloxycarbonyl-citrulline + 4-nitroaniline (75% of the activity with benzoyl-DL-Arg-p-nitroanilide) [Gray 1984]; benzyloxycarbonyl-Gly-citrulline-p-nitroanilide + H2O -> ? (11% of the activity with benzoyl-DL-Arg-p-nitroanilide) [Gray 1984]; benzyloxycarbonyl-Gly-Gly-Phe-citrulline-p-nitroanilide + H2O -> ? (activity is 2.97fold higher than with benzoyl-DL-Arg-p-nitroanilide) [Gray 1984]; benzyloxycarbonyl-Gly-Phe-citrulline-p-nitroanilide + H2O -> ? (activity is 12.6fold higher than with benzoyl-DL-Arg-p-nitroanilide) [Gray 1984]; benzyloxycarbonyl-Gly-Pro-citrulline-p-nitroanilide + H2O -> ? (39% of the activity with benzoyl-DL-Arg-p-nitroanilide) [Gray 1984]; benzyloxycarbonyl-Phe-citrulline-p-nitroanilide + H2O -> ? (activity is 19.4fold higher than with benzoyl-DL-Arg-p-nitroanilide) [Gray 1984]; benzyloxycarbonyl-Pro-citrulline-p-nitroanilide + H2O -> ? (23% of the activity with benzoyl-DL-Arg-p-nitroanilide) [Gray 1984]; Phe-citrulline-p-nitroanilide + H2O -> ? (activity is 3.8fold higher than with benzoyl-DL-Arg-p-nitroanilide) [Gray 1984]; Nalpha-Benzoyl-L-Arg ethyl ester + H2O -> Nalpha-Benzoyl-L-Arg + ethanol [Hall 1974a, Hall 1974b, Liener 1970]; Nalpha-carbobenzoxy-Gly p-nitrophenyl ester + H2O -> Nalpha-carbobenzoxy-Gly + 4-nitrophenol [Hall 1974a]; N-benzyloxycarbonyl-D-Ala p-nitrophenyl ester + H2O -> N-benzyloxycarbonyl-D-Ala + 4-nitrophenol (ficin II) [Kortt 1974a]; N-benzyloxycarbonyl-D-Leu p-nitrophenyl ester + H2O -> N-benzyloxycarbonyl-D-Leu + 4-nitrophenol (ficin II) [Kortt 1974a]; N-benzyloxycarbonyl-D-Phe p-nitrophenyl ester + H2O -> N-benzyloxycarbonyl-D-Phe + 4-nitrophenol (ficin II) [Kortt 1974a]; N-benzyloxycarbonyl-D-Tyr p-nitrophenyl ester + H2O -> N-benzyloxycarbonyl-D-Tyr + 4-nitrophenol (ficin II) [Kortt 1974a]; Nalpha-carbobenzoxy-Ala p-nitrophenyl ester + H2O -> Nalpha-carbobenzoxy-Ala + 4-nitrophenol (ficin II) [Kortt 1974a]; Nalpha-carbobenzoxy-Gly p-nitrophenyl ester + H2O -> Nalpha-carbobenzoxy-Gly + 4-nitrophenol (ficin II) [Kortt 1974a]
Substrates and products in Ficus sp.: Nalpha-carbobenzoxy-glycylglycine p-nitrophenyl ester + H2O -> ? (ficin II) [Kortt 1974a]; Nalpha-carbobenzoxy-Leu p-nitrophenyl ester + H2O -> Nalpha-carbobenzoxy-Leu + 4-nitrophenol (ficin II) [Kortt 1974a]; Nalpha-carbobenzoxy-Lys p-nitrophenyl ester + H2O -> Nalpha-carbobenzoxy-Lys + 4-nitrophenyl (ficin II) [Kortt 1974a]; Nalpha-carbobenzoxy-Phe p-nitrophenyl ester + H2O -> Nalpha-carbobenzoxy-Phe + 4-nitrophenol (ficin II) [Kortt 1974a]; Nalpha-carbobenzoxy-Tyr p-nitrophenyl ester + H2O -> Nalpha-carbobenzoxy-Tyr + 4-nitrophenol (ficin II) [Kortt 1974a]; Nalpha-carbobenzoxy-Val p-nitrophenyl ester + H2O -> Nalpha-carbobenzoxy-Val + 4-nitrophenyl (ficin II) [Kortt 1974a]; p-nitrophenyl N-acetylglycinate + H2O -> p-nitrophenol + N-acetylglycine (ficin II and III) [Kortt 1974a]; p-nitrophenyl N-benzoylglycinate + H2O -> p-nitrophenol + N-benzoylglycine (ficin II and III) [Kortt 1974a]; p-nitrophenyl N-benzyloxycarbonylglycinate + H2O -> p-nitrophenol + N-benzyloxycarbonylglycine (ficin II and III) [Kortt 1974a]; p-nitrophenyl N-formylglycinate + H2O -> p-nitrophenol + N-formylglycine (ficin II and III) [Kortt 1974a]; p-nitrophenyl N-trans-cinnamoylglycinate + H2O -> p-nitrophenol + N-trans-cinnamoylglycine (ficin II and III) [Kortt 1974a]; benzoyl-Gly-p-nitrophenyl ester + H2O -> ? [Hollaway 1971]; benzoyl-L-argininamide + H2O -> benzoyl-L-Arg + NH3 [Liener 1970]; Collagen + H2O -> ? [Liener 1970]; Fibrin + H2O -> ? [Liener 1970]; Gelatin + H2O -> ? [Liener 1970]; Hemoglobin + H2O -> ? [Liener 1970]; hippuryl amide + H2O -> hippuric acid + NH3 [Liener 1970]; hippuryl methyl ester + H2O -> hippuric acid + methanol [Liener 1970]; p-nitrophenyl-carbobenzoxyglycinate + H2O -> ? [Liener 1970]; soy proteins + H2O -> ? [Liener 1970]; N-acetyl-D-Phe-Gly 4-nitroanilide + H2O -> N-acetyl-D-Phe-Gly + 4-nitroaniline (the index of stereochemical selectivity for N-acetyl-L-Phe-Gly 4-nitroanilide and N-acetyl-D-Phe-Gly 4-nitroanilide is 93) [Patel 1992]; N-acetyl-L-Phe-Gly 4-nitroanilide + H2O -> N-acetyl-L-Phe-Gly + 4-nitroaniline (the index of stereochemical selectivity for N-acetyl-L-Phe-Gly 4-nitroanilide and N-acetyl-D-Phe-Gly 4-nitroanilide is 93) [Patel 1992]; N-tert-butyloxycarbonyl-Ala-(1-4)-guanidinonaphthyl ester + L-Ala-p-nitroanilide -> N-tert-butyloxycarbonyl-Ala-Ala-p-nitroanilide + ? [Sekizaki 2008]; N-tert-butyloxycarbonyl-Ala-(1-5)-guanidinonaphthyl ester + L-Ala-p-nitroanilide -> N-tert-butyloxycarbonyl-Ala-Ala-p-nitroanilide + ? [Sekizaki 2008]
Substrates and products in Ficus sp.: N-tert-butyloxycarbonyl-Ala-(1-6)-guanidinonaphthyl ester + L-Ala-p-nitroanilide -> N-tert-butyloxycarbonyl-Ala-Ala-p-nitroanilide + ? [Sekizaki 2008]; N-tert-butyloxycarbonyl-Ala-(2-5)-guanidinonaphthyl ester + L-Ala-p-nitroanilide -> N-tert-butyloxycarbonyl-Ala-Ala-p-nitroanilide + ? [Sekizaki 2008]; N-tert-butyloxycarbonyl-Ala-m-(guanidinomethyl)phenyl ester + L-Ala-p-nitroanilide -> N-tert-butyloxycarbonyl-Ala-Ala-p-nitroanilide + ? [Sekizaki 2008]; N-tert-butyloxycarbonyl-Ala-m-guanidinophenyl ester + L-Ala-p-nitroanilide -> N-tert-butyloxycarbonyl-Ala-Ala-p-nitroanilide + ? [Sekizaki 2008]; N-tert-butyloxycarbonyl-Ala-p-(guanidinomethyl)phenyl ester + L-Ala-p-nitroanilide -> N-tert-butyloxycarbonyl-Ala-Ala-p-nitroanilide + ? [Sekizaki 2008]; N-tert-butyloxycarbonyl-Ala-Ph + L-Ala-p-nitroanilide -> N-tert-butyloxycarbonyl-Ala-Ala-p-nitroanilide + phenol [Sekizaki 2008]; N-tert-butyloxycarbonyl-L-Ala-p-amidinophenyl ester + L-Ala-p-nitroanilide -> N-tert-butyloxycarbonyl-L-Ala-L-Ala-p-nitroanilide + ? [Sekizaki 2008]; N-tert-butyloxycarbonyl-L-Ala-p-guanidinophenyl ester + L-Ala-p-nitroanilide -> N-tert-butyloxycarbony-L-Ala-L-Ala-p-nitroanilide + ? [Sekizaki 2008]; N-benzoyl-DL-arginine-2-naphthylamide + H2O -> N-benzoyl-DL-arginine + 2-naphthylamine [Valdes-Rodriguez 2010]; benzoyl-L-arginine 4-nitroanilide + H2O -> benzoyl-L-arginine + 4-nitroaniline [Sidek 2010]
Activators (+) in Ficus sp.: EDTA (enhances activity) [Liener 1970]
Inhibitors (-) in Ficus sp.: inhibitors from rat and serum liver [Wakamatsu 1982]; naturally occuring protein crystal in potato [Rodis 1984]; cysteine proteinase inhibitor in human seminal plasma [Minakata 1985]; Benzamidoacetonitrile [Hall 1974a]; Proflavine [Hall 1974a]; Proflavine (the inhibitor increases the noncovalent reversible binding affinity of ficin towards the maleimides without affecting the nucleophilic reactivity of the catalytically essential thiol groups which are alkylated in the inactivation reaction) [Hall 1974b]; alpha2-Macroglobulin [Sasaki 1974]; cystatin (from chicken egg) [Björk 1990]; Chloroacetamide [Liener 1970]; HgCl2 [Liener 1970]; iodoacetamide [Liener 1970]; iodoacetic acid [Liener 1970]; NEM [Liener 1970]; amaranth cystatin (Amaranthus hypochondracus cysteine proteinase inhibitor, GenBank accession number DQ792503) [Valdes-Rodriguez 2010]
Ki in Ficus sp.: 0.325 mM for amaranth cystatin (Amaranthus hypochondracus cysteine proteinase inhibitor) [Valdes-Rodriguez 2010]
KM in Ficus sp.: 0.0125 mM for Nalpha-carbobenzoxy-Gly p-nitrophenyl ester [Hall 1974a]; 3.3 mM for benzoyl-DL-Arg-p-nitroanilide [Hall 1974a]; 21.3 mM for Nalpha-benzoyl-L-Arg ethyl ester [Hall 1974a]; 0.0034 mM for Nalpha-carbobenzoxy-Tyr p-nitrophenyl ester (pH 6.36, 23.2% v/v CH3CN, ficin II) [Kortt 1974a]; 0.0059 mM for Nalpha-carbobenzoxy-Ala p-nitrophenyl ester (pH 6.0, 3.17% v/v CH3CN, ficin II) [Kortt 1974a]; 0.0067 mM for p-nitrophenyl N-trans-cinnamoylglycinate (ficin III) [Kortt 1974a]; 0.0076 mM for p-nitrophenyl N-trans-cinnamoylglycinate (ficin II) [Kortt 1974a]; 0.0087 mM for Nalpha-carbobenzoxy-Lys p-nitrophenyl ester (pH 6.0, 3.17% v/v CH3CN, ficin II) [Kortt 1974a]; 0.012 mM for N-benzyloxycarbonyl-D-Tyr p-nitrophenyl ester (ficin II) [Kortt 1974a]; 0.0122 mM for Nalpha-carbobenzoxy-Ala p-nitrophenyl ester (pH 6.36, 23.2% v/v CH3CN, ficin II) [Kortt 1974a]; 0.0134 mM for Nalpha-carbobenzoxy-Gly p-nitrophenyl ester (pH 6.0, 3.17% v/v CH3CN, ficin II) [Kortt 1974a]; 0.0172 mM for Nalpha-carbobenzoxy-glycylglycine p-nitrophenyl ester (pH 6.36, 23.2% v/v CH3CN, ficin II) [Kortt 1974a]; 0.0183 mM for p-nitrophenyl N-benzyloxycarbonylglycinate (ficin III) [Kortt 1974a]; 0.0194 mM for p-nitrophenyl N-benzyloxycarbonylglycinate (ficin II) [Kortt 1974a]; 0.0214 mM for p-nitrophenyl N-benzoylglycinate (ficin III) [Kortt 1974a]; 0.024 mM for N-benzyloxycarbonyl-D-Leu p-nitrophenyl ester (ficin II) [Kortt 1974a]; 0.025 mM for p-nitrophenyl N-benzoylglycinate (ficin II) [Kortt 1974a]; 0.0258 mM for Nalpha-carbobenzoxy-Ala p-nitrophenyl ester (pH 6.36, 23.2% v/v CH3CN, ficin II) [Kortt 1974a]; 0.0327 mM for Nalpha-carbobenzoxy-Val p-nitrophenyl ester (pH 6.36, 23.2% v/v CH3CN, ficin II) [Kortt 1974a]; 0.0377 mM for Nalpha-carbobenzoxy-Phe p-nitrophenyl ester (pH 6.36, 23.2% v/v CH3CN, ficin II) [Kortt 1974a]; 0.052 mM for Nalpha-carbobenzoxy-Lys p-nitrophenyl ester (pH 6.36, 23.2% v/v CH3CN, ficin II) [Kortt 1974a]; 0.0598 mM for Nalpha-carbobenzoxy-Gly p-nitrophenyl ester (pH 6.36, 23.2% v/v CH3CN, ficin II) [Kortt 1974a]; 0.128 mM for N-benzyloxycarbonyl-D-Phe p-nitrophenyl ester (ficin II) [Kortt 1974a]; 0.2 mM for N-benzyloxycarbonyl-D-Ala p-nitrophenyl ester (ficin II) [Kortt 1974a]; 0.309 mM for p-nitrophenyl N-acetylglycinate (ficin III) [Kortt 1974a]; 0.328 mM for p-nitrophenyl N-acetylglycinate (ficin II) [Kortt 1974a]; 1.1 mM for p-nitrophenyl N-formylglycinate (ficin III) [Kortt 1974a]; 0.0248 mM for benzoyl-Gly-p-nitrophenyl ester (pH 6.6) [Hollaway 1971]
KM in Ficus sp.: 0.0272 mM for benzoyl-Gly-p-nitrophenyl ester (pH 5.61) [Hollaway 1971]; 0.0283 mM for benzoyl-Gly-p-nitrophenyl ester (pH 5.3) [Hollaway 1971]; 0.0513 mM for benzoyl-Gly-p-nitrophenyl ester (pH 3.91) [Hollaway 1971]; 0.189 mM for benzoyl-Gly-p-nitrophenyl ester (pH 3.15) [Hollaway 1971]

Enzyme: EC 3.4.22.3: ficain.
Class: Hydrolases > Acting on peptide bonds (peptidases) > Cysteine endopeptidases
Synonyms: debricin, EC 3.4.4.12, ficin, ficin A, ficin B, ficin C, ficin D1, ficin D2, ficin E, ficin S, higueroxyl Delabarre
Protein in Ficus carica: var. Horaishi [Sugiura 1974]; studied in [Monter 1991, Hänsler 1995, Devaraj 2008, Devaraj 2009, Azarkan 2011, Devaraj 2011, Haesaerts 2015, Fu 2013, Raskovic 2015, Zare 2013, Gagaoua 2014, Baeyens-Volant 2015]; var. Kadota [Liener 1970]; mixture of ficin isoforms [Milosevic 2019]
Names used in Ficus carica: ficin S [Sugiura 1974]; ficin [Devaraj 2008, Devaraj 2009, Devaraj 2011, Fu 2013, Raskovic 2015, Gagaoua 2014]; ficin A (isoform) [Azarkan 2011]; ficin B (isoform) [Azarkan 2011]; ficin C (isoform) [Azarkan 2011]; ficin D1 (isoform) [Azarkan 2011]; ficin D2 (isoform) [Azarkan 2011]; ficin (ficin A) [Haesaerts 2015]; ficin (ficin B) [Haesaerts 2015]; ficin (ficin C) [Haesaerts 2015]; ficin (ficin D2) [Haesaerts 2015]; ficin A [Zare 2013]; ficin B [Zare 2013]; ficin C [Zare 2013]; ficin E [Baeyens-Volant 2015]
Protein in Ficus sp.: studied in [Gray 1984, Wakamatsu 1982, Rodis 1984, Minakata 1985, Friedenson 1974, Anderson 1974, Hall 1974a, Hall 1974b, Sasaki 1974, Björk 1990, Hollaway 1971, Metrione 1967, Liener 1970, Patel 1992, Mazda 1995, Mariani 1991, Sekizaki 2008, Valdes-Rodriguez 2010, Sidek 2010]; ficin II and ficin III [Kortt 1974a]

References:
[Gray 1984] Gray, C.J.; Boukouvalas, J.; Szawelski, R.J.; Wharton, C.W. Benzyloxycarbonylphenylalanylcitrulline p-nitroanilide as a substrate for papain and other plant cysteine proteinases (1984), Biochem. J., 219, 325-328.
[Wakamatsu 1982] Wakamatsu, N.; Kominami, E.; Katunuma, N. Comparison of properties of thiol proteinase inhibitors from rat serum and liver (1982), J. Biol. Chem., 257, 14653-14656.
[Rodis 1984] Rodis, P.; Hoff, J.E. Naturally occurring protein crystals in the potato. Inhibitor of papain, chymopapain, and ficin (1984), Plant Physiol., 74, 907-911.
[Minakata 1985] Minakata, K.; Asano, M. Acidic cysteine proteinase inhibitor in seminal plasma (1985), Biol. Chem. Hoppe-Seyler, 366, 15-18.
[Friedenson 1974] Friedenson, B.; Liener, I.E. Evidence that ficin is a glycoprotein (1974), Biochim. Biophys. Acta, 342, 209-212.
[Anderson 1974] Anderson, C.D.; Hall, P.L. Purification of ficin by affinity chromatography (1974), Anal. Biochem., 60, 417-423.
[Hall 1974a] Hall, P.L.; Anderson, C.D. Proflavine interactions with papain and ficin. II. Effects of dye binding upon reversible inhibition (1974), Biochemistry, 13, 2087-2092.
[Hall 1974b] Hall, P.L.; Anderson, C.D. Proflavine interactions with papain and ficin. I. Dye binding and its effects upon enzyme inactivation by N-alkylmaleimides (1974), Biochemistry, 13, 2082-2087.
[Kortt 1974a] Kortt, A.A.; Hinds, J.A.; Zerner, B. On the specificity and pH dependence of ficin-catalyzed hydrolyses. Some comparisons with bromelain specificity (1974), Biochemistry, 13, 2029-2037.
[Sugiura 1974] Sugiura, M.; Sasaki, M. Studies on proteinases from Ficus carica var. Horaishi. V. Purification and properties of a sugar-containing proteinase (ficin S) (1974), Biochim. Biophys. Acta, 350, 38-47.
[Sasaki 1974] Sasaki, M.; Yamamoto, H.; Yamamoto, H.; Iida, S. Interaction of human serum proteinase inhibitors with proteolytic enzymes of animal, plant, and bacterial origin (1974), J. Biochem., 75, 171-177.
[Björk 1990] Björk, I.; Ylinenjärvi, K. Interaction between chicken cystatin and the cysteine proteinases actinidin, chymopapain A, and ficin (1990), Biochemistry, 29, 1770-1776.
[Hollaway 1971] Hollaway, M.R.; Antonini, E.; Brunori, M. The pH-dependence of rates of individual steps in ficin catalysis (1971), Eur. J. Biochem., 24, 332-341.
[Monter 1991] Monter, B.; Herzog, B.; Stehle, P.; Furst, P. Kinetically controlled synthesis of dipeptides using ficin as biocatalyst (1991), Biotechnol. Appl. Biochem., 14, 183-181.
[Metrione 1967] Metrione, R.M.; Johnston, R.B.; Seng, R. Purification, partial characterization and sequence around a reactive sulfhydryl of ficin (1967), Arch. Biochem. Biophys., 122, 137-143.
[Hänsler 1995] Hänsler, M.; Ullmann, G.; Jakubke, H.D. The Application of papain, ficin and clostripain in kinetically controlled peptide synthesis in frozen aqueous solutions (1995), J. Pept. Sci., 1, 283-287.
[Liener 1970] Liener, I.E.; Friedenson, B. Ficin (1970), Methods Enzymol., 19, 261-273.
[Patel 1992] Patel, M.; Kayani, I.S.; Mellor, G.W.; Sreedharan, S.; Templeton, W.; Thomas, E.W.; Thomas, M.; Brocklehurst, K. Variation in the P2-S2 stereochemical selectivity towards the enantiomeric N-acetylphenylalanylglycine 4-nitroanilides among the cysteine proteinases papain, ficin and actinidin (1992), Biochem. J., 281, 553-559.
[Mazda 1995] Mazda, T.; Makino, K.; Yabe, R.; Nakata, K.; Fujisawa, K.; Ohshima, H. Use of standarized protease enzymes for antibody screening of blood donor samples with the microplate system (1995), Transfus. Med., 5, 43-50.
[Mariani 1991] Mariani, M.; Camagna, M.; Tarditi, L.; Seccamani, E. A new enzymatic method to obtain high-yield F(ab)2 suitable for clinical use from mouse IgG1 (1991), Mol. Immunol., 28, 69-77.
[Sekizaki 2008] Sekizaki, H.; Toyota, E.; Fuchise, T.; Zhou, S.; Noguchi, Y.; Horita, K. Application of several types of substrates to ficin-catalyzed peptide synthesis (2008), Amino Acids, 34, 149-153.
[Devaraj 2008] Devaraj, K.B.; Kumar, P.R.; Prakash, V. Purification, characterization, and solvent-induced thermal stabilization of ficin from Ficus carica (2008), J. Agric. Food Chem., 56, 11417-11423.
[Devaraj 2009] Devaraj, K.B.; Kumar, P.R.; Prakash, V. Characterization of acid-induced molten globule like state of ficin (2009), Int. J. Biol. Macromol., 45, 248-254.
[Valdes-Rodriguez 2010] Valdes-Rodriguez, S.; Cedro-Tanda, A.; Aguilar-Hernandez, V.; Cortes-Onofre, E.; Blanco-Labra, A.; Guerrero-Rangel, A. Recombinant amaranth cystatin (AhCPI) inhibits the growth of phytopathogenic fungi (2010), Plant Physiol. Biochem., 48, 469-475.
[Sidek 2010] Sidek, N.; Halim, A.; Tayyab, S. Denatured states of ficin induced by urea and guanidine hydrochloride (2010), Turk. J. Biochem., 35, 45-49.
[Azarkan 2011] Azarkan, M.; Matagne, A.; Wattiez, R.; Bolle, L.; Vandenameele, J.; Baeyens-Volant, D. Selective and reversible thiol-pegylation, an effective approach for purification and characterization of five fully active ficin (iso)forms from Ficus carica latex (2011), Phytochemistry, 72, 1718-1731.
[Devaraj 2011] Devaraj, K.; Kumar, P.; Prakash, V. Comparison of activity and conformational changes of ficin during denaturation by urea and guanidine hydrochloride (2011), Process Biochem., 46, 458-464.
[Haesaerts 2015] Haesaerts, S.; Rodriguez Buitrago, J.; Loris, R.; Baeyens-Volant, D.; Azarkan, M. Crystallization and preliminary X-ray analysis of four cysteine proteases from Ficus carica latex (2015), Acta Crystallogr. Sect. F, 71, 459-465.
[Fu 2013] Fu, J.; Gao, N.; Yang, Y.; Guan, Z.; He, Y. Ficin-catalyzed asymmetric aldol reactions of heterocyclic ketones with aldehydes (2013), J. Mol. Catal. B, 97, 1-4.
[Raskovic 2015] Raskovic, B.; Lazic, J.; Polovic, N. Characterisation of general proteolytic, milk clotting and antifungal activity of Ficus carica latex during fruit ripening (2015), J. Sci. Food Agric., 96, 576-582.
[Zare 2013] Zare, H.; Moosavi-Movahedi, A.A.; Salami, M.; Mirzaei, M.; Saboury, A.A.; Sheibani, N. Purification and autolysis of the ficin isoforms from fig (Ficus carica cv. Sabz) latex (2013), Phytochemistry, 87, 16-22.
[Gagaoua 2014] Gagaoua, M.; Boucherba, N.; Bouanane-Darenfed, A.; Ziane, F.; Nait-Rabah, S.; Hafid, K.; Boudechicha, H. Three-phase partitioning as an efficient method for the purification and recovery of ficin from Mediterranean fig (Ficus carica L.) latex (2014), Sep. Purif. Technol., 132, 461-467.
[Milosevic 2019] Milosevic, J.; Jankovic, B.; Prodanovic, R.; Polovic, N. Comparative stability of ficin and papain in acidic conditions and the presence of ethanol (2019), Amino Acids, 51, 829-838 .
[Baeyens-Volant 2015] Baeyens-Volant, D.; Matagne, A.; El Mahyaoui, R.; Wattiez, R.; Azarkan, M. A novel form of ficin from Ficus carica latex Purification and characterization (2015), Phytochemistry, 117, 154-167 .